MNXR169822: aromatic aldoxime N-monooxygenase

Reaction: reduced [NADPH--hemoprotein reductase] + (E)-phenylacetaldehyde oxime + glutathione + O2 = oxidized [NADPH--hemoprotein reductase] + (Z)-1-(glutathione-S-yl)-2-phenylacetohydroximate + 2 H2O
Not balanced or not checked.
Compounds:
- reduced [NADPH--hemoprotein reductase] (MNXM1090405; rheaG:11964)
- (E)-phenylacetaldehyde oxime (MNXM1108058; chebi:47793), C8H9NO, charge 0, SMILES O/N=C/CC1=CC=CC=C1
- glutathione (MNXM490899; chebi:57925), C10H16N3O6S, charge -1, SMILES [NH3+][C@@H](CCC(=O)N[C@@H](CS)C(=O)NCC(=O)[O-])C(=O)[O-]
- O2 (MNXM735438; chebi:15379), O2, charge 0, SMILES O=O
- oxidized [NADPH--hemoprotein reductase] (MNXM1090406; rheaG:11965)
- (Z)-1-(glutathione-S-yl)-2-phenylacetohydroximate (MNXM12636; chebi:136447), C18H23N4O7S, charge -1, SMILES [NH3+][C@@H](CCC(=O)N[C@@H](CS/C(CC1=CC=CC=C1)=N\O)C(=O)NCC(=O)[O-])C(=O)[O-]
- H2O (WATER; mnx:WATER), H2O, charge 0, SMILES [H]O[H]
EC numbers: 1.14.14.45 (aromatic aldoxime N-monooxygenase)

The same reaction in each source database:
- Rhea 52192: (E)-phenylacetaldehyde oxime + glutathione + reduced [NADPH--hemoprotein reductase] + O2 = (Z)-1-(glutathione-S-yl)-2-phenylacetohydroximate + oxidized [NADPH--hemoprotein reductase] + 2 H2O + H(+)
